Organism: Bacillus subtilis 168
Source: SubtiWiki functional category

Genes and their functions:
- bceS (BSU_30390): resistance against toxic peptides
   product: two-component sensor kinase
   reaction: autophosphorylation, phosphorylation of bceR; ATP + protein L-histidine => ADP + protein N-phospho-L-histidine (according to UniProt)
   effectors: binding of bceB in the absence of bacitracin inhibits bceS autophosphorylation [PMID 25118291]
   modification: autophosphorylation on a His residue
   localization: cell membrane (according to Swiss-Prot)
- cheA (BSU_16430): chemotactic signal modulator
   product: two-component sensor kinase
   reaction: autophosphorylation, phosphorylation of cheY and cheB [PMID 11553614]; ATP + protein L-histidine => ADP + protein N-phospho-L-histidine (according to UniProt)
   effectors: phosphorylation of cheA is stimulated by interaction with the complex of deaminated mcpC-cheD [PMID 22931217]; the kinase activity of cheA is activated by chemoreceptors bound to cheD [PMID 23226535]
   modification: autophosphorylation on a His residue
   localization: membrane (according to UniProt); localizes to the cell poles [PMID 21098025]
- citS (BSU_07580): regulation of citrate uptake
   product: two-component sensor kinase
   reaction: autophosphorylation, phosphorylation of citT; ATP + protein L-histidine => ADP + protein N-phospho-L-histidine (according to UniProt)
   effectors: activity may be controlled by interaction with yflP [PMID 14499931]
   modification: autophosphorylation on a His residue
   localization: cell membrane (Heterogeneous) [PMID 16479537]
- comP (BSU_31690): regulation of genetic competence and quorum sensing
   product: two-component sensor kinase
   reaction: autophosphorylation; phosphorylation of comA when bound to comX; ATP + protein L-histidine => ADP + protein N-phospho-L-histidine (according to UniProt)
   effectors: comX (extracellular)
   modification: autophosphorylation on a His residue
   localization: cell membrane [PMID 18763711]
- cssS (BSU_33020): control of cellular responses to protein secretion stress
   product: two-component sensor kinase
   reaction: autophosphorylation, phosphorylation of cssR; ATP + protein L-histidine => ADP + protein N-phospho-L-histidine (according to UniProt)
   effectors: the extracellular loop domain is required for signal perception [PMID 22307758]
   modification: autophosphorylation on a His residue
   localization: cell membrane (according to Swiss-Prot); localized primarily at the division septum but also found in a punctate pattern with lower intensity throughout the cell cylinder [PMID 22307758]
- dctS (BSU_04450): regulation of the dctS-dctR-dctP operon
   product: two-component sensor kinase
   reaction: autophosphorylation, phosphorylation of dctR; ATP + protein L-histidine => ADP + protein N-phospho-L-histidine (according to UniProt)
   effectors: dctB and dctP act as co-sensors with dctS [PMID 24375102]
   modification: autophosphorylation on a His residue
   localization: cell membrane (according to Swiss-Prot)
- degS (BSU_35500): regulation of degradative enzyme and genetic competence
   product: two-component sensor kinase
   reaction: autophosphorylation, autodephosphorylation, phosphorylation of degU on Asp-56 [PMID 1901568]; ATP + protein L-histidine => ADP + protein N-phospho-L-histidine (according to UniProt)
   effectors: degQ (stimulation of autophosphorylation) [PMID 21965392]; inhibition of flagellar rotation stimulates kinase activity [PMID 23888912]
   modification: phosphorylation on Ser-76 [PMID 17218307], this stimulates phosphotransfer from His-189 to degU [PMID 21304896], the phosphorylyation is performed by prkD in vitro [PMID 21304896]; autophosphorylation on His-189
   localization: Cytoplasm (Homogeneous) [PMID 16479537]
- desK (BSU_19190): regulation of cold shock expression of des
   product: two-component sensor kinase
   reaction: autophosphorylation, phosphorylation of desR; ATP + desK L-histidine => ADP + desK-N-phospho-L-histidine (according to UniProt)
   cofactors: Mg2+ [PMID 36693130]
   effectors: unsaturated fatty acids are negative effectors of the system; acidic pH results in protonation of glutamate residues and breaking of intramolecular salt bridges, this results in helix destabilization, desR will not be activated [PMID 32823946]
   modification: autophosphorylation on a His residue
   localization: membrane (transmembrane segments)
- glnK (BSU_02440): regulation of the glsA-glnT operon
   product: two-component sensor kinase
   reaction: autophosphorylation, phosphorylation of glnL; ATP + protein L-histidine => ADP + protein N-phospho-L-histidine (according to UniProt)
   modification: autophosphorylation on a His residue
   localization: cell membrane (according to UniProt)
- kinA (BSU_13990): initiation of sporulation
   product: two-component sensor kinase
   reaction: autophosphorylation, phosphorylation of spo0F; mainly active in the older, inner regions of a colony (with kinB) [PMID 21097618]; ATP + protein L-histidine => ADP + protein N-phospho-L-histidine (according to UniProt)
   effectors: interaction with pxpB or sda inhibits autophosphorylation of kinA [PMID 9334321, 15023339]; autophosphorylation is inhibited by sivA and bslA [PMID 23335417]; activated by interaction with NAD(+) that indicated poor respiratory activity of the cell [PMID 23599347], this has been falsified [PMID 28449380]
   modification: autophosphorylation on a His residue
   localization: cytoplasm
- kinB (BSU_31450): initiation of sporulation
   product: two-component sensor kinase
   reaction: autophosphorylation, phosphorylation of spo0F; mainly active in the older, inner regions of a colony (with kinA) [PMID 21097618]; senses potassium level in the medium during initiation of sliding [PMID 26152584]; senses changes in respiratory activity [PMID 23599347]; senses nutrient starvation in MM medium to initiate sporulation [PMID 29314743]; ATP + protein L-histidine => ADP + protein N-phospho-L-histidine (according to UniProt)
   effectors: activity is triggered at low respiratory activity, this depends on a functional interaction with the respiration apparatus [PMID 23599347]
   modification: autophosphorylation on a His residue
   localization: cell membrane (integral membrane protein) [PMID 23599347]
- kinC (BSU_14490): initiation of sporulation
   product: two-component sensor kinase
   reaction: autophosphorylation, phosphorylation and dephosphorylation of spo0F as part of the phosphorelay [PMID 35012345]; direct phosphorylation of spo0A [PMID 19114652]; mainly active in the younger, outer regions of a colony (with kinD) [PMID 21097618]; phosphorylates spo0A in response to the presence of surfactin [PMID 22882210], this has been refuted [PMID 25701730]; required for initiation of sliding together with kinB [PMID 26152584]
   effectors: activity is triggered by potassium leakage [PMID 19114652], this has been refuted [PMID 25701730]; activity is triggered by polyisoprenoid lipids formed by yisP [PMID 20713508]; activity is stimulated by the interaction with floT [PMID 26297017]
   modification: autophosphorylation on a His residue
   localization: cell membrane (Heterogeneous) [PMID 16479537]; co-localizes with floT in discrete foci in the membrane [PMID 20713508]; the localization of kinC in membrane microdomains depends on floA and floT [PMID 22882210], this has been refuted [PMID 25701730]
- kinD (BSU_13660): initiation of sporulation
   product: two-component sensor kinase
   reaction: autophosphorylation, phosphorylation of spo0F, regulates the onset of sporulation by inhibiting the activity of spo0A until matrix, or a component therein, is sensed PubMed; dual role as a phosphatase or a kinase, activity is linked to the presence of extracellular matrix in the biofilms [PMID 20689749]; mainly active in the younger, outer regions of a colony (with kinC) [PMID 21097618]; ATP + protein L-histidine => ADP + protein N-phospho-L-histidine (according to UniProt)
   effectors: activity is stimulated by direct or indirect interaction with med [PMID 21622736]; may respond to the presence of extracellular glycerol bioRxiv; L-malate seems to trigger KinD activity [PMID 22716461], but this effect may be indirect due to the excretion of pyruvate that directly binds the extracytoplasmic sensing domain of KinD [PMID 23436677]; kinase activity is triggered and phosphatase activity is decreased by increased osmotic pressure [PMID 22882172]; activity is triggered in the presence of glycerol + manganese [PMID 23564171]
   modification: autophosphorylation on a His residue
   localization: cell membrane (according to UniProt)
- kinE (BSU_13530): initiation of sporulation
   product: two-component sensor kinase
   reaction: autophosphorylation, phosphorylation of spo0F; ATP + protein L-histidine => ADP + protein N-phospho-L-histidine (according to UniProt)
   modification: autophosphorylation on a His residue
- liaS (BSU_33090): control of liaR activity in response to bacitracin
   product: two-component sensor kinase
   reaction: autophosphorylation, phosphorylation of liaR; dephosphorylation of liaR in the absence of the stress signal [PMID 23279150]; ATP + protein L-histidine => ADP + protein N-phospho-L-histidine (according to UniProt)
   effectors: LiaS kinase activity is inhibited by liaF, phosphatase acitivity is maintained by liaF in the absence of the stress signal [PMID 23279150]
   modification: autophosphorylation on a His residue
   localization: cell membrane (according to UniProt)
- lnrJ (BSU_08290): involved in resistance to linearmycin
   product: two-component sensor kinase
   reaction: autophosphorylation, phosphorylation of lnrK; ATP + protein L-histidine => ADP + protein N-phospho-L-histidine (according to UniProt)
   modification: autophosphorylation on a His residue
   localization: cell membrane (according to UniProt)
- lytS (BSU_28930): control of pyruvate utilization
   product: two-component sensor kinase
   reaction: ATP + L-histidine => ADP + N-phospho-L-histidine (according to UniProt)
   modification: autophosphorylation on a His residue
   localization: membrane (putative, due to presence of 5 membrane-spanning domains, according to Uniprot)
- malK (BSU_31520): regulation of malate uptake
   product: two-component sensor kinase
   reaction: autophosphorylation, phosphorylation of malR; ATP + protein L-histidine => ADP + protein N-phospho-L-histidine (according to UniProt)
   modification: autophosphorylation on a His residue
   localization: cell membrane (according to UniProt)
- natK (BSU_02730): regulation of the natA-natB operon
   product: two-component sensor kinase
   reaction: autophosphorylation, phosphorylation of natR in response to sodium availability; ATP + protein L-histidine => ADP + protein N-phospho-L-histidine (according to UniProt)
   modification: autophosphorylation on a His residue
   localization: cell membrane (according to UniProt)
- phoR (BSU_29100): regulation of phosphate metabolism
   product: two-component sensor kinase
   reaction: autophosphorylation, phosphorylation of phoP; ATP + protein L-histidine => ADP + protein N-phospho-L-histidine (according to UniProt)
   effectors: activity is inhibited by binding of an intermediate of wall teichoic acid biosynthesis (lipid V composed of poly(glycerol phosphate) to the intracellular PAS domain of phoR [PMID 25315493]; the kinase activity is activated by an intermediate in the WTA biosynthetic pathway (product of tagA or tagB) [PMID 29644746]
   modification: autophosphorylation on a His residue in response to the the availability of an intermediate of wall teichoic acid bioynthesis, autophosphorylation is prevented by binding of this intermediate to the intracellular PAS domain of phoR [PMID 25315493]
   localization: cell membrane (according to UniProt)
- psdS (BSU_34710): resistance against toxic peptides
   product: two-component sensor kinase
   reaction: autophosphorylation, phosphorylation of psdR; ATP + protein L-histidine => ADP + protein N-phospho-L-histidine (according to UniProt)
   modification: autophosphorylation on a His residue
   localization: cell membrane (according to UniProt)
- resE (BSU_23110): regulation of aerobic and anaerobic respiration
   product: two-component sensor kinase
   reaction: autophosphorylation, phosphorylation of resD; ATP + protein L-histidine => ADP + protein N-phospho-L-histidine (according to UniProt)
   modification: autophosphorylation on a His residue
   localization: cell membrane (according to UniProt)
- rhgK (BSU_06950): unknown
   product: two-component sensor kinase
   reaction: autophosphorylation, phosphorylation of rhgL; ATP + protein L-histidine => ADP + protein N-phospho-L-histidine (according to UniProt)
   modification: autophosphorylation on a His residue
   localization: cell membrane (according to UniProt)
- walK (BSU_40400): control of cell wall metabolism
   product: two-component sensor kinase
   EC: 2.7.13.3
   reaction: autophosphorylation, phosphorylation of walR; ATP + protein L-histidine => ADP + protein N-phospho-L-histidine (according to UniProt)
   effectors: activity is modulated in response to changes in D,L-endopeptidase activity (via the extracellular PAS domain) [PMID 31808740]
   modification: autophosphorylation on a His residue
   localization: cell membrane [PMID 21219466]; part of the division septum in growing cells, interacts with the divisome [PMID 18573169]
   essential: yes
- ybdK (BSU_02010): unknown
   product: two-component sensor kinase
   reaction: autophosphorylation, phosphorylation of ybdJ; ATP + protein L-histidine => ADP + protein N-phospho-L-histidine (according to UniProt)
   modification: autophosphorylation on a His residue
   localization: cell membrane (according to UniProt)
- ycbM (BSU_02560): unknown
   product: two-component sensor kinase
   reaction: autophosphorylation, phosphorylation of ycbL (putative); ATP + protein L-histidine => ADP + protein N-phospho-L-histidine
   modification: autophosphorylation on a His residue
   localization: cell membrane (according to UniProt)
- yclK (BSU_03760): unknown
   product: two-component sensor kinase
   reaction: autophosphorylation, phosphorylation of yclJ; ATP + protein L-histidine => ADP + protein N-phospho-L-histidine (according to UniProt)
   modification: autophosphorylation on a His residue
   localization: cell membrane (according to UniProt)
- ydfH (BSU_05410): control of ydfJ expression
   product: two-component sensor kinase (NarL family)
   reaction: autophosphorylation, phosphorylation of ydfI; ATP + protein L-histidine => ADP + protein N-phospho-L-histidine (according to UniProt)
   modification: autophosphorylation on a His residue
   localization: cell membrane (according to UniProt)
- yhcY (BSU_09320): unknown
   product: two-component sensor kinase
   reaction: autophosphorylation, phosphorylation of yhcZ in a Asp residue; ATP + protein L-histidine => ADP + protein N-phospho-L-histidine (according to UniProt)
   modification: autophosphorylation on a His residue
   localization: cytoplasm (Homogeneous) [PMID 16479537]
- ykoH (BSU_13260): unknown
   product: two-component sensor kinase
   reaction: autophosphorylation, phosphorylation of ykoG; ATP + protein L-histidine => ADP + protein N-phospho-L-histidine (according to UniProt)
   modification: autophosphorylation on a His residue
   localization: cell membrane (according to UniProt)
- yrkQ (BSU_26420): unknown
   product: two-component sensor kinase
   reaction: autophosphorylation, phosphorylation of yrkP; ATP + protein L-histidine => ADP + protein N-phospho-L-histidine (according to UniProt)
   modification: autophosphorylation on a His residue
   localization: cell membrane (according to UniProt)
- yvfT (BSU_34070): unknown
   product: two-component sensor kinase
   reaction: autophosphorylation, phosphorylation of yvfU [PMID 33324680]; ATP + protein L-histidine => ADP + protein N-phospho-L-histidine (according to UniProt)
   modification: autophosphorylation on a His residue [PMID 33324680]
   localization: cell membrane (according to UniProt)
- yvrG (BSU_33210): regulation cell surface maintenance
   product: two-component sensor histidine kinase
   reaction: autophosphorylation, phosphorylation of the yvrHb response regulator [PMID 16306698]; ATP + protein L-histidine => ADP + protein N-phospho-L-histidine (according to UniProt)
   modification: autophosphorylation on a His residue
   localization: cell membrane (according to UniProt)
- ywpD (BSU_36350): unknown
   product: two-component orphan sensor kinase
- yxdK (BSU_39650): resistance against toxic peptides
   product: two-component sensor kinase
   reaction: autophosphorylation, phosphorylation of yxdJ; ATP + protein L-histidine => ADP + protein N-phospho-L-histidine (according to UniProt)
   modification: autophosphorylation on a His residue
   localization: cell membrane (according to UniProt)
- yxjM (BSU_38900): unknown
   product: two-component sensor kinase (NarL family)
   reaction: autophosphorylation, phosphorylation of yxjL; ATP + protein L-histidine => ADP + protein N-phospho-L-histidine (according to UniProt)
   modification: autophosphorylation on a His residue
   localization: cell membrane (according to UniProt)

This is the category Two-component sensor kinase

Parent categories: Information processing > Regulation of gene expression > Transcription factors and their control > Control of two-component response regulators
